Organism: Homo sapiens

Regulation collected from pathway and interaction resources:
EGFR (Epidermal growth factor receptor) acts on [this gene product] [BioGRID, HINT, HPRD, IntAct, Lit-BM-17, PhosphoPoint; PMID 12919676, 24658140, 25402006, 31980649]
AR (Androgen receptor) regulates transcription of [this gene product] [HTRIdb; PMID 20610535]
FOXP3 (Forkhead box protein P3) regulates transcription of [this gene product] [HTRIdb; PMID 20554955]
Binding partners, no direction known: GET1 [HINT, HuRI; PMID 32910895]; GET3 [HINT, HuRI, IntAct; PMID 32910895, 33961781, 32296183]; IER3 [Lit-BM-17, SPIKE; PMID 15451437]; KCNA2 [HINT, HuRI, IntAct; PMID 33961781, 25416956]; RNF122 [BioGRID, Lit-BM-17; PMID 20553626]; TNFRSF13B [HINT, HPRD, InnateDB, Lit-BM-17; PMID 20676093, 9311921, 10880535]

Intercellular roles and location: intracellular, transmembrane
NetPath pathways: Prolactin

Target: CAMLG
Identifier: P49069
Protein name: Guided entry of tail-anchored proteins factor CAMLG